oxidative ethanol degradation III

Organism: Homo sapiens
Source: HumanCyc 17.1

Identifier: PWY66-161
Pathway class: Ethanol Degradation
Evidence: computational, experimental

Summary:
This ethanol degradation pathway begins with conversion of ethanol to acetaldehyde by the endoplasmic reticulum (ER) Microsomal Ethanol Oxidising System (MEOS) ( page 90). This ER system is also known as cytochrome P-450 2E1. The resulting acetaldehyde leaves the ER to the cytoplasm and then passes into the mitochondrial compartment where it is converted to acetate (by mitochondrial aldehyde dehydrogenase). Should acetate be activated to acetyl-CoA within the liver, it would not be oxidized by the Krebs cycle because of the prevailing high ratio of NADH + H / NAD+ within the liver mitochondrial matrix. Consequently, acetate leaves the mitochondrial compartment and the hepatocyte to be metabolised by extra-hepatic tissues. Extrahepatic tissues take up acetate where it is converted to acetyl-CoA [PMID 11420176]. Four distinct human ethanol degradation pathways have been described - three oxidative pathways and one nonoxidative pathway. All oxidative pathways mediate the oxidation of ethanol to acetaldehye which is then oxidized to acetate for subsequent extra-hepatic activation to acetyl-CoA [PMID 11420176]. Oxidative pathways are differentiated based on the enzyme/mechanism by which ethanol is oxidized to acetaldehyde. The present pathway utilizes the endoplasmic reticulum MEOS also known as cytochrome P-450 2E1 with the other two oxidative pathways utilizing cytoplasmic alcohol dehydrogenase and peroxisomal catalase, respectively. The nonoxidative pathway is less well characterized but produces fatty acid ethyl esters (FAEEs) as primary end products [PMID 12456329]. Oxidative and nonoxidative pathways have been demonstrated in a range of tissues including gastric, pancreatic, hepatic and lung. Inhibition of oxidative ethanol degradation pathways raises both hepatic and pancreatic FAEE levels demonstrating that oxidative and nonoxidative pathways are alternative metabolically linked pathways. Pancreatic ethanol metabolism occurs predominantly by the nonoxidative pathway but oxidative routes to acetaldehyde have also been demonstrated in the pancreas - the cytochrome P450 2E1 & alcohol dehydrogenase pathways [PMID 12870777]. Ethanol metabolism occurs predominantly in the liver and the resulting oxidative metabolite acetaldehyde is thought to play a role in alcohol induced liver injury. Additionally, there is now solid evidence that FAEEs also play a role in alcoholic pancreatitis [PMID 12065293]. Blood and organ levels of FAEEs are raised by ethanol consumption with the highest concentration observed in the pancreas. FAEE generation from ethanol is greater in the pancreas than in any other organ suggesting that the pancreatic pathway contributes to raised blood and organ FAEE levels [PMID 12065293]. Under conditions of acute ethanol consumption, the majority of ethanol is degraded by the hepatic oxidative pathways predominantly the alcohol dehydrogenase mediated pathway. However, under conditions of chronic ethanol consumption, hepatic MEOS activity and nonoxidative pathways are induced and quantitatively make a greater contribution to ethanol catabolism. The stimulatory effect of ethanol on Cytochrome P450 2E1 levels results in increased oxygen consumption, production of excess free radicals and increased metabolism of ethanol, vitamin A and testosterone - the chronic effects of which contribute to depletion of antioxidative activity. Antioxidative deficiency (glutathione, vitamin E, phosphatidylcholine) and excess free radicals are believed to subsequently contribute to the progression of alcoholic liver disease [PMID 12901271]. Polymorphic loci for genes encoding enzymes of ethanol degradation pathways have been identified and resulting variant isoenzymes characterized and found to exhibit distinct kinetic properties. Indeed, genetically determined differences in ethanol metabolism may, in part, account for the variability of individual susceptibility to the physical complications of alcohol abuse [PMID 3519419].

Reactions in order:
1. H+ + ethanol + NADPH + oxygen => 2 H2O + NADP+ + acetaldehyde (EC 1.14.14; RXN66-2)
   enzyme: cytochrome p450, gene not recorded
   enzyme: CYTOCHROME P450 2, encoded by CYP2G1P
   enzyme: cytochrome P450 2E1, encoded by CYP2E1; located in endoplasmic reticulum membrane; evidence: experimental, PMID 8627510. Note: Cytochrome P450 enzymes comprise a ubiquitous superfamily of heme proteins that oxidatively metabolize a wide variety of endogenous and exogenous compounds [PMID 8845856]. In mammals, the P450s have evolved to become the primary interface for the metabolism of drugs and other xenobiotics [PMID 12387968]. P450 2E1 is one of the most conserved xenobiotic metabolizing P450s in mammals [PMID 15579107] and its substrates include acetone and ethanol, which are also two of its prominent inducers. This protein, which is localizes to the endoplasmic reticulum membrane, is also induced by the diabetic state and by starvation. Some exogenous substrates known to be metabolzied by P450 2E1 include benzene, carbon tetrachloride, ethylene glycol, and nitrosamines, which are premutagens found in cigarette smoke. Due to its many substrates, this enzyme may be involved in such varied processes as gluconeogenesis, hepatic cirrhosis, diabetes, and cancer [PMID 11125071]. The human gene has been isolated and sequenced [PMID 3233219] and several alleles have been described [PMID 9058590, 9918138], The protein has been purified from liver [PMID 3675576, 2587619] and a recombinant protein has been characterized [PMID 8031147]. The protein contains ferric iron, and is stimulated by the presence of cytochrome b [PMID 8031147].
2. H2O + NAD+ + acetaldehyde => acetate + 2 H+ + NADH (EC 1.2.1.3; RXN66-3)
   enzyme: acetaldehyde dehydrogenase, encoded by ALDH3A2; located in peroxisomal membrane. Note: Mutations in gene HS01061 encoding fatty aldehyde dehydrogenase are responsible for Sjogren-Larsson syndrome, a rare autosomal recessive neurocutaneous disorder characterized by mental retardation, spasticity and ichthyosis [PMID 10577908, 8528251, 7485163, 7894487]. This fatty aldehyde dehydrogenase was suggested to be involved in the α-oxidation of 3-methyl-branched fatty acids [PMID 9662422]. Later work identified this enzyme as being involved the breakdown of phytol. Fibroblasts derived from Sjogren Larsson syndrome patients were found to be defcient in the conversion of phytol to phytenate, suggesting the involvement of this enzyme in the conversion of phytol to phytenate via phytenal [PMID 15110319]. The gene encoding this enzyme is expressed in a variety of tissues, although the expression level in liver and skeletal muscle was higher than in other tissues [PMID 9070922]. Human cell lines expressing splice variants of the mouse enzyme were studied imunochemically. Variant FALDH-V was detected only in peroxisomal membranes. The remaining variants, including the predominant form FALDH-N, were detected in the endoplasmic reticulum. Metabolomics analysis showed that the FALDH-V variant is the key enzyme in the degradation of phytol and phytanate. However both variants were suggested to protect peroxisomes against oxidative stress [PMID 17510064]. See pathways phytol degradation, fatty acid α-oxidation II and fatty acid α-oxidation III.
   enzyme: acetaldehyde dehydrogenase, encoded by ALDH2; evidence: experimental, PMID 10631996. Note: Aldehyde dehydrogenases catalyze the pyridine nucleotide-dependent oxidation of aldehydes to acids [PMID 12616643]. Aldehyde dehydrogenase 2 (ALDH2) is a mitochondrial enzyme [PMID 3582651] that has relatively high affinity for acetaldehyde such that under physiological conditions it mediates essentially all hepatic acetaldehyde oxidation. The active enzyme is a homotetramer [PMID 12081471] and exhibits a relatively low Km for acetaldehyde (0.2 +/- 0.02 uM) [PMID 8155713]. By comparison, the liver cytosolic aldehyde dehydrogenase isoenzyme (ALDH-1) has a Km for acetaldehyde that is approximately three orders of magnitude greater [PMID 8155713]. ALDH2 is one of three distinct aldehyde dehydrogenase isolated from the human liver [PMID 3610592, 4065146]. Isoenzymes are differentiated based on electrophoretic mobility, kinetic properties, and subcellular localizations. The broader superfamily of human aldehyde dehydrogenases consists of at least 17 distinct enzymes differentiated on the basis of physical properties, tissue distribution, subcellular location, substrate specificity, and cofactor preference. The chromosomal locations and organization of all genes encoding members of this superfamily have been defined [PMID 12616643, 1306115]. A variant of the enzyme that results from a single nucleotide polymorphism (SNP) of the ALDH2 gene is found in approximately 50% of the Asian population [PMID 4015823]. The SNP is associated with phenotypic reduction of catalytic activity in both heterozygotes and homozygotes. This reduced activity is caused by a structural point mutation at amino acid position 487 resulting in substitution of Lys for Glu (E487K) [PMID 11398342]. Reduced ALDH2 activity results in higher acetaldehyde levels after alcohol intake and this is thought to contribute to the flushing and other vasomotor symptoms observed in some Asians after alcohol consumption [PMID 8903321]. The reduced catalytic activity of the variant enzyme results from an increased Km for NAD(+) and a decreased specific activity. Heterotetramers of human liver mitochondrial (class 2) aldehyde dehydrogenase have been expressed in Escherichia coli. Km for NAD of recombinant human enzyme increased more than 150-fold. Furthermore, heterotetrameric enzymes exhibited 16-18% of the activity of "wild type" enzyme whilst E487K homotetramers exhibited 8% of native enzyme activtiy, i.e., in heterotetramers composed of both subunit types, the variant subunit was dominant over the wild type [PMID 11009616, 8940116]. The structure of bovine mitochondrial aldehyde dehydrogenase 2 has been solved at 2.65A in its free form. The form complexed with NAD+ has also been solved (to 2.75A). The structure consists of three domains; a small three-stranded beta-sheet domain and two dinucleotide-binding domains. The beta sheet plays a role in subunit interactions [PMID 9195888, 12081471, 10631996]
3. acetate + coenzyme A + ATP <=> diphosphate + AMP + acetyl-CoA (EC 6.2.1.1; ACETATE--COA-LIGASE-RXN)
   enzyme: acetyl-coA synthetase, encoded by ACSS2; inhibited by acetoacetate (competitive), propanoate (competitive); located in cytosol; evidence: experimental, PMID 10843999. Note: acetyl-coA synthetase catalyzes the activation of acetate with coenzyme A for use in lipid synthesis and energy generation [PMID 12065293]. The gene encoding this protein has been cloned and expressed in human cells, and the enzyme was found to be a monomer. The recombinant enzyme produced acetyl-CoA from acetate in a reaction that required ATP [PMID 10843999].
   enzyme: Acetyl-coenzyme A synthetase 2-like, mitochondrial, encoded by ACSS1; located in mitochondrion
   enzyme: Acyl-CoA synthetase short-chain family member 3, mitochondrial, encoded by ACSS3; located in cytoplasm
   enzyme: Acetyl-coenzyme A synthetase, cytoplasmic, encoded by ACSS2; located in cytosol. Note: acetyl-coA synthetase catalyzes the activation of acetate with coenzyme A for use in lipid synthesis and energy generation [PMID 12065293]. The gene encoding this protein has been cloned and expressed in human cells, and the enzyme was found to be a monomer. The recombinant enzyme produced acetyl-CoA from acetate in a reaction that required ATP [PMID 10843999].

Genes (7): CYP2G1P, CYP2E1, ALDH3A2, ALDH2, ACSS2, ACSS1, ACSS3
